MNXR191621: reaction in the MetaNetX namespace

Reaction: 2,4-dinitrocyclohexan-1-one (MNXM1106799) + H2O (WATER) = 4,6-dinitrohexanoate (MNXM1368256) + H(+) (MNXM1)
Mass and charge balanced.
Compounds:
- 2,4-dinitrocyclohexan-1-one (MNXM1106799; metacycM:CPD-17568), C6H8N2O5, charge 0, SMILES O=C1CCC([N+](=O)[O-])CC1[N+](=O)[O-]
- H2O (WATER; mnx:WATER), H2O, charge 0, SMILES [H]O[H]
- 4,6-dinitrohexanoate (MNXM1368256; metacycM:CPD-17571), C6H9N2O6, charge -1, SMILES O=C([O-])CCC(CC[N+](=O)[O-])[N+](=O)[O-]
- H(+) (MNXM1; mnx:PROTON), H, charge 1, SMILES [H+]

The same reaction in each source database:
- MetaCyc RXN-16309: 2,4-dinitrocyclohexan-1-one + H2O => 4,6-dinitrohexanoate + H+
